MNXR187915: 4,4-dimethyl-14alpha-formyl-5alpha-cholesta-8-en-3beta-ol deformylase

Reaction: formate + Flavin + 4,4-dimethyl-8,14-cholestadien-3beta-ol + H2O = Reduced flavin + O2 + 32-oxo-24,25-dihydrolanosterol
Not balanced or not checked.
Compounds:
- formate (MNXM39; chebi:15740), CHO2, charge -1, SMILES [H]C(=O)[O-]
- Flavin (MNXM729101; seedM:cpd11630), C12H9N4O2*, charge 0, SMILES [*]N1C2=CC(C)=C(C)C=C2N=C2C(=O)NC(=O)N=C21
- 4,4-dimethyl-8,14-cholestadien-3beta-ol (MNXM731211; chebi:78904), C29H48O, charge 0, SMILES CC(C)CCC[C@@H](C)[C@H]1CC=C2C3=C(CC[C@@]21C)[C@@]1(C)CC[C@H](O)C(C)(C)[C@@H]1CC3
- H2O (WATER; mnx:WATER), H2O, charge 0, SMILES [H]O[H]
- Reduced flavin (MNXM728242; seedM:cpd21035), C12H11N4O2*, charge 0, SMILES [*]N1C2=CC(C)=C(C)C=C2NC2C(=O)NC(=O)N=C21
- O2 (MNXM735438; chebi:15379), O2, charge 0, SMILES O=O
- 32-oxo-24,25-dihydrolanosterol (MNXM739722; chebi:87060), C30H50O2, charge 0, SMILES CC(C)CCC[C@@H](C)[C@H]1CC[C@@]2(C=O)C3=C(CC[C@]12C)[C@@]1(C)CC[C@H](O)C(C)(C)[C@@H]1CC3

The same reaction in each source database:
- ModelSEED rxn48297 (4,4-dimethyl-14alpha-formyl-5alpha-cholesta-8-en-3beta-ol deformylase): O2 + Reduced flavin + 4,4-dimethyl-14alpha-formyl-5alpha-cholesta-8-en-3beta-ol = H2O + Formate + 2 H+ + Flavin + 4,4-dimethyl-5-alpha-cholesta-8,14-dien-3-beta-ol
